Pathway figure: Summary of the neuroprotective action of resveratrol
Paper: Resveratrol and cognitive decline: a clinician perspective. Arrigo F.G. Cicero, et al. Arch Med Sci. 2019 Jul;15(4):936-943. PMC6657254, F1
Text mining of the figure suggests these Homo sapiens genes: MT-CO1, SIRT1, GSK3B, BAX

Caption: Summary of the neuroprotective action of resveratrol. Resveratrol displays potent antioxidant activity by scavenging free radicals and metals, protecting against NO toxicity, reducing QR2 activity and upregulating endogenous enzymes such as glutathione peroxidase, AMPK and LKB1. Resveratrol also inhibits pro-inflammatory enzyme (i.e., COX-1 and -2) expression, reduces NF-κB activation as well as PGE2, NO, and TNF-α production, and cytokine release. It may promote Aβ clearance. Treatment with resveratrol can affect multiple signaling pathway effectors involved in cell survival (AMPK, PI3-k and AkT), programmed cell death (caspase-3/12, Bax, and cytochrome c) and synaptic plasticity (ERK1/2). Direct and/or indirect activation of the deacetylase sirtuins by resveratrol has also been suggested.AMPK – AMP-activated protein kinase, COX – cyclooxygenase, ERK – extracellular signal-regulated kinase-1 and -2 (ERK1/2), LKB1 – liver kinase B1, NF-κB – nuclear factor κB, NO – nitric oxide, PGE2 – prostaglandin E2, PI3-k – phosphoinositide 3-kinase, QR2 – quinone reductase 2. Reproduced with permission of Elsevier [].
